Disease: Acquired immunodeficiency syndrome (AIDS)
KEGG disease H00406
Category: Immune system disease; Viral infectious disease

Since the discovery in 1980s, HIV/AIDS has become the most important infectious disease globally. Many of the clinical features of HIV/AIDS can be ascribed to the profound immune deficiency in patients. HIV infection also increases the risk of autoimmune diseases and malignancies such as non-Hodgkin's lymphoma and Kaposi's sarcoma.

Pathogens:
  Human immunodeficiency virus 1 (HIV-1)
  Human immunodeficiency virus 2 (HIV-2)

Networks:
  Human immunodeficiency virus 1 (HIV-1) (nt06161)

Disease pathway maps:
  Human immunodeficiency virus 1 infection (hsa05170)

Classification:
  Human diseases in ICD-11 classification > 04 Diseases of the immune system > 4A20  Acquired immunodeficiencies
  Genome-based classification of infectious diseases > Viral infections > Infections caused by ssRNA-RT viruses

Cross-references:
  ICD-11: 4A20
  ICD-10: B20 B21 B22 B23 B24

References:
  Duesberg PH et al. AIDS since 1984: no evidence for a new, viral epidemic--not even in Africa. Ital J Anat Embryol 116:73-92 (2011) doi:10.13128/IJAE-10336
